A drug

Properties:
Formula: C2400H3687N629O735S18. (C2H4O)n
Type: Peptide Modified peptide
Sequence: PSCPAPEFLG GPSVFLFPPK PKDTLMISRT PEVTCVVVDV SQEDPEVQFN WYVDGVEVHN AKTKPREEQF NSTYRVVSVL TVLHQDWLNG KEYKCKVSNK GLPSSIEKTI SKAKGQPREP QVYTLPPSQE EMTKNQVSLT CLVKGFYPSD IAVEWESNGQ PENNYKTTPP VLDSDGSFFL YSRLTVDKSR WQEGNVFSCS VMHEALHNHY TQKSLSLSLG K (Disulfide bridge: 3-3', 35-95, 141-199, 35'-95', 141'-199')

Efficacy:
Antiobesity, Glucagon-like peptide 1 (GLP-1) receptor agonist, Glucagon receptor agonist

Targets:
GLP1R
GCGR

Pathways of the targets:
Neuroactive ligand-receptor interaction (hsa04080)
Hormone signaling (hsa04081)
Insulin secretion (hsa04911)
Glucagon signaling pathway (hsa04922)

Class:
Antidiabetic agent
DG03355  Oxyntomodulin analog

This drug is Efinopegdutide (USAN/INN).
KEGG drug D11607

Classification:
Drug groups > Antidiabetic agent > DG03355  Oxyntomodulin analog
Target-based classification of drugs > G Protein-coupled receptors > Secretin receptor family > Glucagon > GLP1R
Target-based classification of drugs > G Protein-coupled receptors > Secretin receptor family > Glucagon > GCGR

Comment:
Oxyntomodulin analog
Treatment of obesity and the complications of obesity

Cross-references:
CAS: 2055640-93-0
PubChem: 405226474
